densipolate (cpd23286) in ModelSEED biochemistry

formula C18H31O3, charge -1, mass 296.0; SMILES CC/C=C\CC[C@@H](O)C/C=C\CCCCCCCC(=O)[O-]; InChIKey OKIDIWHWTIMACU-MNEPGTOVSA-M

Synonyms: (9Z,12R,15Z)-12-hydroxyoctadeca-9,15-dienoate; densipolic acid

MetaCyc CPD-12192

Formed in:
- Ricinoleic acid <=> 2 H+ + densipolate (rxn21504)
- auricolate => densipolate (rxn21508)